Causal activity model. Organism: Severe acute respiratory syndrome coronavirus 2.

1. cysteine-type endopeptidase activity, enabled by rep [direct assay: PMID 32382072]
   input: rep [PMID 32382072]
   part of: viral protein processing [PMID 32382072]
   directly positively regulates (+) step 2 (rep lipid binding) [direct assay: PMID 32382072]
2. lipid binding, enabled by rep [sequence similarity: PMID 28738245]
   directly positively regulates (+) step 7 (rep RNA-directed RNA polymerase activity) [sequence similarity: PMID 28738245]
3. cysteine-type endopeptidase activity, enabled by rep [direct assay: PMID 33864621]
   input: rep [PMID 32845033]
   part of: viral protein processing [PMID 33864621]
   directly positively regulates (+) step 4 (rep protein binding) [direct assay: PMID 33864621]
4. protein binding, enabled by rep [direct assay: PMID 32526208]
   input: rep [PMID  33594727]
   occurs in: double membrane vesicle viral factory [PMID 33816489]
   part of: viral RNA genome replication (occurs in double membrane vesicle viral factory) [PMID 32526208]
   directly positively regulates (+) step 7 (rep RNA-directed RNA polymerase activity) [direct assay: PMID 32526208]
5. RNA helicase activity, enabled by rep [direct assay: PMID 32783916]
   occurs in: double membrane vesicle viral factory [PMID 33816489]
   part of: viral RNA genome replication (occurs in double membrane vesicle viral factory) [PMID 32783916]
   directly positively regulates (+) step 7 (rep RNA-directed RNA polymerase activity) [direct assay: PMID 32783916]
6. 3'-5' exonuclease activity, enabled by rep [direct assay: PMID 32938769]
   occurs in: double membrane vesicle viral factory [PMID 33816489]
   part of: viral RNA genome replication (occurs in double membrane vesicle viral factory) [PMID 32938769]
   directly positively regulates (+) step 7 (rep RNA-directed RNA polymerase activity)
7. RNA-directed RNA polymerase activity, enabled by rep [direct assay: PMID 32783916]
   part of: viral RNA genome replication (occurs in double membrane vesicle viral factory) [PMID 32783916]
   directly positively regulates (+) step 10 (rep protein binding) [direct assay: PMID 32783916]; step 9 (rep mRNA 5'-cap (guanine-N7-)-methyltransferase activity) [direct assay: PMID 32783916]; step 8 (N molecular condensate scaffold activity) [direct assay: PMID 32783916]
8. molecular condensate scaffold activity, enabled by N [direct assay: PMID 33247108]
   occurs in: viral nucleocapsid [GO_REF:0000024]
   part of: viral RNA genome packaging [PMID 31594639]
9. mRNA 5'-cap (guanine-N7-)-methyltransferase activity, enabled by rep [direct assay: PMID 32567979]
   part of: symbiont-mediated evasion of mRNA degradation by host via mRNA cap methylation [PMID 20421945]
10. protein binding, enabled by rep [direct assay: PMID 33072893]
   input: rep [PMID 33072893]
   directly positively regulates (+) step 11 (rep methyltransferase cap1 activity) [sequence similarity: PMID 22022266]
11. methyltransferase cap1 activity, enabled by rep [direct assay: PMID 33072893]
   part of: symbiont-mediated evasion of mRNA degradation by host via mRNA cap methylation [PMID 33072893]

Gene products: N, rep

Model: SARS-COV2/cycle from polyprotein processing to viral genome replication (SRAS-COV-2)